Otilimab (USAN)
KEGG drug D11343
Also called: Otilimab (genetical recombination) (JAN)

Properties
- Formula: C6322H9768N1684O1966S44
- Exact mass: 142142.3848
- Mol weight: 142230.25
- Type: Peptide Monoclonal antibody
- Sequence: (Heavy chain) QVQLVESGGG LVQPGGSLRL SCAASGFTFS SYWMNWVRQA PGKGLEWVSG IENKYAGGAT YYAASVKGRF TISRDNSKNT LYLQMNSLRA EDTAVYYCAR GFGTDFWGQG TLVTVSSAST KGPSVFPLAP SSKSTSGGTA ALGCLVKDYF PEPVTVSWNS GALTSGVHTF PAVLQSSGLY SLSSVVTVPS SSLGTQTYIC NVNHKPSNTK VDKRVEPKSC DKTHTCPPCP APELLGGPSV FLFPPKPKDT LMISRTPEVT CVVVDVSHED PEVKFNWYVD GVEVHNAKTK PREEQYNSTY RVVSVLTVLH QDWLNGKEYK CKVSNKALPA PIEKTISKAK GQPREPQVYT LPPSREEMTK NQVSLTCLVK GFYPSDIAVE WESNGQPENN YKTTPPVLDS DGSFFLYSKL TVDKSRWQQG NVFSCSVMHE ALHNHYTQKS LSLSPGK (Light chain) DIELTQPPSV SVAPGQTARI SCSGDSIGKK YAYWYQQKPG QAPVLVIYKK RPSGIPERFS GSNSGNTATL TISGTQAEDE ADYYCSAWGD KGMVFGGGTK LTVLGQPKAA PSVTLFPPSS EELQANKATL VCLISDFYPG AVTVAWKADS SPVKAGVETT TPSKQSNNKY AASSYLSLTP EQWKSHRSYS CQVTHEGSTV EKTVAPTECS (Disulfide bridge: H22-H98, H144-H200, H220-L209, H226-H'226, H229-H'229, H261-H321, H367-H425, H'22-H'98, H'144-H'200, H'220-L'209, H'261-H'321, H'367-H'425, L22-L85, L132-L191, L'22-L'85, L'132-L'191)

Efficacy
- Antirheumatic, Anti-granulocyte-macrophage colony stimulating factor (GM-CSF) antibody

Targets
- CSF2

Pathways of the targets
- Cytokine-cytokine receptor interaction (hsa04060)
- IL-17 signaling pathway (hsa04657)
- Rheumatoid arthritis (hsa05323)

Classification
- Target-based classification of drugs > Signaling molecules and receptors > Cytokines > CSF and other factors > CSF2

Comment
- Treatment of osteoarthritis and rheumatoid arthritis

Cross-references
- CAS: 1638332-55-4
- PubChem: 384585321
